Pathway figure: The LNK1 night light-inducible and clock-regulated gene is induced also in response to warm-night through the circadian clock nighttime repressor in Arabidopsis thaliana.
Paper: The LNK1 night light-inducible and clock-regulated gene is induced also in response to warm-night through the circadian clock nighttime repressor in Arabidopsis thaliana. Takeshi Mizuno, et al. Plant Signal Behav. 2014;9:e28505. PMC4091318, F5
Possible Homo sapiens genes, matched automatically to the figure's text: PRR9, CLOCK, GNAI3, GNAI1, GNAT2, PRR7, GNAI2, GNAZ, GNAT1, GNAO1, GNAT3

Caption: Figure 5. Models proposed in this study. (A) Schematic representation of the EC nighttime repressor-mediated temperature responses of the clock transcriptional circuitry. Details are given in the text. Briefly, both temperature signals (i.e., changes in temperature and differences in growth temperature) feed into the clock transcriptional circuitry through the EC nighttime repressor so as to regulate its direct targets, namely, PRR9, PRR7, GI, LUX, and LNK1 in such a manner that a warm temperature antagonizes EC activity, whereas a cool temperature stimulates it. These findings may be relevant to the longstanding problems referred to as temperature compensation and entrainment. Such a temperature signal also feeds as far as the PIF4/PIF5-mediated output pathway, thereby leading to the temperature-adaptive control of hypocotyl elongation. (B) Schematic illustration is shown to propose a hypothetical view that imply the importance of temperature-adaptive EC nighttime repressor to properly track seasonal changes in photo-cycles and thermo-cycles. Details are given in the text.
